Automatic matches of the figure's words to Homo sapiens gene names (unchecked): AHR, TNF, AN

Caption: A schematic model of the anti-inflammatory effects of hMuSCs on DSS-induced IBD. IDO induced by IFN-γ and TNF-α catalyzes tryptophan metabolism to produce KYN or KYNA in hMuSCs. KYN or KYNA promotes TSG-6 production through activating AHR signaling pathway, and consequently alleviates IBD
Paper: Inflammatory cytokines-stimulated human muscle stem cells ameliorate ulcerative colitis via the IDO-TSG6 axis. Shengchao Zhang, et al. Stem Cell Res Ther. 2021;12:50. PMC7796621, F7
Pathway figure: Schematic model of the anti-inflammatory effects of hMuSCs on DSS-induced IBD
